Pathway: L-methionine biosynthesis via de novo pathway
Organism: Acetivibrio thermocellus (strain ATCC 27405 / DSM 1237 / JCM 9322 / NBRC 103400 / NCIMB 10682 / NRRL B-4536 / VPI 7372) (Clostridium thermocellum)

Class: Amino-acid biosynthesis

Sub-pathway: O-acetyl-L-homoserine from L-homoserine
Step 1 of 1: Homoserine O-acetyltransferase, gene metAA (Cthe_1845), UniProt A3DGI7, EC 2.3.1.31
  L-homoserine + acetyl-CoA = O-acetyl-L-homoserine + CoA [RHEA:13701]
  Location: Cytoplasm
  Evidence for the pathway: by sequence model
